PPIA: innate immunity interactions
Curated in InnateDB. Organism: Homo sapiens.

- APP interacts with PPIA (physical association). coimmunoprecipitation, brain, PMID 16049941
- HNRNPA2B1 interacts with PPIA (physical association). coimmunoprecipitation, epithelial cell, cervical cancer cell line, PMID 17991743
- PPIA interacts with CXCR4 (physical association). anti tag coimmunoprecipitation, epithelial cell, embryonic kidney cell line, PMID 17991743
- Phosphorylation of PPIA by SRPK1 (phosphorylation reaction; SRPK1 as enzyme, PPIA as enzyme target). protein kinase assay, PMID 23602568